DNA dC->dU-editing enzyme APOBEC-3F (gene APOBEC3F, UniProt Q8IUX4, HMDBP11595, locus 22q13.1); also called Apolipoprotein B mRNA-editing enzyme catalytic polypeptide-like 3F

Organism: Homo sapiens
EC: 3.5.4.38
Specific function: Host cellular restriction factor that may have antiviral activities against exogenous and endogenous viruses, as well as retrotransposons. After being packaged into HIV-1 virions, blocks productive infection by massively editing dC residues to dU on the DNA minus strand during reverse transcription. The editing of the minus strand DNA of HIV-1 during reverse transcription leads to G-to-A transitions in the plus strand. The inhibition of viral replication is either due to the degradation of the minus strand before its integration or to the lethality of the hypermutations. May also play a role in the epigenetic regulation of gene expression through the process of active DNA demethylation.

Associated metabolites:
Cytidine; Water; Uridine; Ammonia

Gene Ontology:
Biological process: innate immune response; positive regulation of defense response to virus by host; negative regulation of retroviral genome replication; base conversion or substitution editing; negative regulation of transposition; DNA demethylation; defense response to virus
Cellular component: cytoplasm; apolipoprotein B mRNA editing enzyme complex
Molecular function: RNA binding; zinc ion binding; cytidine deaminase activity; metal ion binding